Caption: This schematic illustrates how PLA buildup hinders the replication of ASFV by blocking glutamine and its associated metabolic pathways. During the initial phase of infection, ASFV stimulates an increase in glutamine and glucose metabolism in the host, leading to an enhanced flow of metabolic activity in the purine metabolism, pyrimidine metabolism, and amino acid biosynthesis pathways. During the period following infection that occurs after 24 h, the buildup of PLA metabolite hinders ASFV replication by diminishing the function of glutamine transporter and GLS1, the pivotal enzyme in the glutamine metabolic pathway. This, in turn, reduces the metabolic flow of associated purine metabolism, pyrimidine metabolism, and amino acid biosynthesis pathways, as well as the bioprecursor substances utilized for the production of ASFV progeny viruses
Paper: The Accumulation of Phenyllactic Acid Impairs Host Glutamine Metabolism and Inhibits African Swine Fever Virus Replication: A Novel Target for the Development of Anti-ASFV Drugs. Junfei Dai, et al. Viruses. 2024 Mar;16(3). PMC10975624, F7
Pathway figure: This schematic illustrates how PLA buildup hinders the replication of ASFV by blocking glutamine and its associated metabolic pathways
